Organism: Homo sapiens

Receptors in cell-cell communication lists:
1. ERBB4 (Receptor tyrosine-protein kinase erbB-4): listed by Baccin 2019 (via LIANA), CellCall (via LIANA), CellChatDB (via LIANA), CellChatDB v2, CellPhoneDB (via LIANA), CellPhoneDB v5, CellTalkDB, ConnectomeDB2025, EMBRACE (via LIANA), Guide to Pharmacology (via LIANA), ICELLNET v2, LRdb, NicheNet v1, NicheNet v2, OmniPath ligrecextra, Qiao 2014, Ramilowski 2015, connectomeDB2020, iTALK; NRG signalling; secreted signaling; KEGG: hsa04012; Signaling by Neuregulin; ligand-receptor; Growth factor: Neuregulin; secreted ligand; literature supported; stimulation; PMID 10348342, 14967450, 7477375, 23331499, 18988627
2. EGFR (Epidermal growth factor receptor): listed by CellTalkDB, EMBRACE (via LIANA), LIANA consensus, LRdb, NicheNet v1, NicheNet v2, OmniPath ligrecextra, Ramilowski 2015, iTALK; putative; predicted; PMID 32196115
3. ERBB2 (Receptor tyrosine-protein kinase erbB-2): listed by CellTalkDB, EMBRACE (via LIANA), LRdb, NicheNet v1, NicheNet v2, OmniPath ligrecextra, Ramilowski 2015, iTALK; putative; predicted; PMID 32196115
4. ERBB2+ERBB4: listed by CellChatDB (via LIANA), CellChatDB v2, Cellinker (via LIANA), LIANA consensus, OmniPath ligrecextra; NRG signalling; secreted signaling; KEGG: hsa04012; PMID 10348342
5. ERBB3 (Receptor tyrosine-protein kinase erbB-3): listed by NicheNet v1; predicted

Ligand: NRG4
Protein name: Pro-neuregulin-4, membrane-bound isoform